Reaction: Dihydrozeatin riboside monophosphate + H2O <=> Dihydrozeatin riboside + Orthophosphate
KEGG reaction R08071

Equation:
Dihydrozeatin riboside monophosphate + H2O <=> Dihydrozeatin riboside + Orthophosphate

Compounds:
- H2O (C00001, H2O)
- Orthophosphate (C00009, H3PO4)
- Dihydrozeatin riboside monophosphate (C16445, C15H24N5O8P)
- Dihydrozeatin riboside (C16447, C15H23N5O5)

Substrate-product pairs:
- Dihydrozeatin riboside monophosphate / Dihydrozeatin riboside (RC00017)

Pathways:
- Zeatin biosynthesis (map00908)
- Biosynthesis of secondary metabolites (map01110)
